tetrachloroisophthalonitrile
Ctenopharyngodon idella, Comparative Toxicogenomics Database, MeSH C005806

Tetrachloroisophthalonitrile results in increased expression of mRNA:
- BAX, CASP3, CASP9, CYCSB, CYP1A1, CYP1B1, MIR15A, MLKL, RIPK1, RIPK3 (PMID 33186708)

Tetrachloroisophthalonitrile results in increased expression of protein:
- BAX, CASP3, CASP9, MLKL, RIPK1, RIPK3 (PMID 33186708)

Tetrachloroisophthalonitrile results in decreased expression of mRNA:
- BCL2, TNFAIP3 (PMID 33186708)

Tetrachloroisophthalonitrile results in decreased expression of protein:
- BCL2, TNFAIP3 (PMID 33186708)

Interactions in context:
- Resveratrol inhibits the reaction [tetrachloroisophthalonitrile results in increased expression of BAX mRNA] (PMID 33186708)
- Resveratrol inhibits the reaction [tetrachloroisophthalonitrile results in increased expression of BAX protein] (PMID 33186708)
- Resveratrol inhibits the reaction [tetrachloroisophthalonitrile results in decreased expression of BCL2 mRNA] (PMID 33186708)
- Resveratrol inhibits the reaction [tetrachloroisophthalonitrile results in increased expression of CASP3 mRNA] (PMID 33186708)
- Resveratrol inhibits the reaction [tetrachloroisophthalonitrile results in increased expression of CASP3 protein] (PMID 33186708)
- Resveratrol inhibits the reaction [tetrachloroisophthalonitrile results in increased expression of CASP9 mRNA] (PMID 33186708)
- Resveratrol inhibits the reaction [tetrachloroisophthalonitrile results in increased expression of CASP9 protein] (PMID 33186708)
- Resveratrol inhibits the reaction [tetrachloroisophthalonitrile results in increased expression of CYCSB mRNA] (PMID 33186708)
- Resveratrol inhibits the reaction [tetrachloroisophthalonitrile results in increased expression of CYP1A1 mRNA] (PMID 33186708)
- Resveratrol inhibits the reaction [tetrachloroisophthalonitrile results in increased expression of CYP1B1 mRNA] (PMID 33186708)
- Resveratrol inhibits the reaction [tetrachloroisophthalonitrile results in increased expression of MIR15A mRNA] (PMID 33186708)
- Resveratrol inhibits the reaction [tetrachloroisophthalonitrile results in increased expression of MLKL mRNA] (PMID 33186708)
- Resveratrol inhibits the reaction [tetrachloroisophthalonitrile results in increased expression of MLKL protein] (PMID 33186708)
- Resveratrol inhibits the reaction [tetrachloroisophthalonitrile results in increased expression of RIPK1 mRNA] (PMID 33186708)
- Resveratrol inhibits the reaction [tetrachloroisophthalonitrile results in increased expression of RIPK1 protein] (PMID 33186708)
- Resveratrol inhibits the reaction [tetrachloroisophthalonitrile results in increased expression of RIPK3 mRNA] (PMID 33186708)
- Resveratrol inhibits the reaction [tetrachloroisophthalonitrile results in increased expression of RIPK3 protein] (PMID 33186708)
- Resveratrol inhibits the reaction [tetrachloroisophthalonitrile results in decreased expression of TNFAIP3 mRNA] (PMID 33186708)
- Resveratrol inhibits the reaction [tetrachloroisophthalonitrile results in increased expression of TNFAIP3 protein] (PMID 33186708)

Effects on cell and tissue processes:
- Resveratrol inhibits the reaction [tetrachloroisophthalonitrile results in increased apoptotic process], in Kidney, Cell Line (PMID 33186708)
- tetrachloroisophthalonitrile results in increased apoptotic process, in Kidney, Cell Line (PMID 33186708)
- Resveratrol inhibits the reaction [[tetrachloroisophthalonitrile affects glutathione metabolic process] which results in decreased abundance of Glutathione], in Kidney, Cell Line (PMID 33186708)
- tetrachloroisophthalonitrile affects glutathione metabolic process, in Kidney, Cell Line (PMID 33186708)
- [tetrachloroisophthalonitrile affects glutathione metabolic process] which results in decreased abundance of Glutathione, in Kidney, Cell Line (PMID 33186708)
- tetrachloroisophthalonitrile results in decreased glutathione peroxidase activity, in Kidney, Cell Line (PMID 33186708)
- Resveratrol inhibits the reaction [[tetrachloroisophthalonitrile affects lipid catabolic process] which results in increased abundance of Malondialdehyde], in Kidney, Cell Line (PMID 33186708)
- tetrachloroisophthalonitrile affects lipid catabolic process, in Kidney, Cell Line (PMID 33186708)
- [tetrachloroisophthalonitrile affects lipid catabolic process] which results in increased abundance of Malondialdehyde, in Kidney, Cell Line (PMID 33186708)
- Resveratrol inhibits the reaction [tetrachloroisophthalonitrile results in increased necrotic cell death], in Kidney, Cell Line (PMID 33186708)
- tetrachloroisophthalonitrile results in increased necrotic cell death, in Kidney, Cell Line (PMID 33186708)
